References for The Hemolysin III (Hly III) Family (TC 1.C.113)
============================================================

Baida, G.E. and N.P. Kuzmin. (1995). Cloning and primary structure of a new hemolysin gene from Bacillus cereus. Biochim. Biophys. Acta. 1264: 151-154.
Baida, G.E. and N.P. Kuzmin. (1996). Mechanism of action of hemolysin III from Bacillus cereus. Biochim. Biophys. Acta. 1284: 122-124.
Góñez, L.J., G. Naselli, I. Banakh, H. Niwa, and L.C. Harrison. (2008). Pancreatic expression and mitochondrial localization of the progestin-adipoQ receptor PAQR10. Mol Med 14: 697-704.
Hafiane, A., K. Gasbarrino, and S.S. Daskalopoulou. (2019). Adiponectin and cholesterol efflux. Metabolism 153953. [Epub: Ahead of Print]
Lee, Y., A. Nakano, S. Nakamura, K. Sakai, M. Tanaka, K. Sanematsu, N. Shigemura, and T. Matsui. (2021). In vitro and in silico characterization of adiponectin-receptor agonist dipeptides. NPJ Sci Food 5: 29.
Miller, E.N., L.R. Jarboe, L.P. Yomano, S.W. York, K.T. Shanmugam, and L.O. Ingram. (2009). Silencing of NADPH-dependent oxidoreductase genes (yqhD and dkgA) in furfural-resistant ethanologenic Escherichia coli. Appl. Environ. Microbiol. 75: 4315-4323.
Pang, Y., J. Dong, and P. Thomas. (2013). Characterization, neurosteroid binding and brain distribution of human membrane progesterone receptors δ and {epsilon} (mPRδ and mPR{epsilon}) and mPRδ involvement in neurosteroid inhibition of apoptosis. Endocrinology 154: 283-295.
Petersen, S.L., K.A. Intlekofer, P.J. Moura-Conlon, D.N. Brewer, J. Del Pino Sans, and J.A. Lopez. (2013). Nonclassical progesterone signalling molecules in the nervous system. J Neuroendocrinol 25: 991-1001.
Rehli, M., S.W. Krause, L. Schwarzfischer, M. Kreutz, and R. Andreesen. (1995). Molecular cloning of a novel macrophage maturation-associated transcript encoding a protein with several potential transmembrane domains. Biochem. Biophys. Res. Commun. 217: 661-667.
Tanabe, H., Y. Fujii, M. Okada-Iwabu, M. Iwabu, Y. Nakamura, T. Hosaka, K. Motoyama, M. Ikeda, M. Wakiyama, T. Terada, N. Ohsawa, M. Hato, S. Ogasawara, T. Hino, T. Murata, S. Iwata, K. Hirata, Y. Kawano, M. Yamamoto, T. Kimura-Someya, M. Shirouzu, T. Yamauchi, T. Kadowaki, and S. Yokoyama. (2015). Crystal structures of the human adiponectin receptors. Nature 520: 312-316.
Vasiliauskaité-Brooks, I., R. Sounier, P. Rochaix, G. Bellot, M. Fortier, F. Hoh, L. De Colibus, C. Bechara, E.M. Saied, C. Arenz, C. Leyrat, and S. Granier. (2017). Structural insights into adiponectin receptors suggest ceramidase activity. Nature. [Epub: Ahead of Print]
Wunderlich, J. (2022). Updated List of Transport Proteins in. Front Cell Infect Microbiol 12: 926541.
Yamauchi, T., J. Kamon, Y. Ito, A. Tsuchida, T. Yokomizo, S. Kita, T. Sugiyama, M. Miyagishi, K. Hara, M. Tsunoda, K. Murakami, T. Ohteki, S. Uchida, S. Takekawa, H. Waki, N.H. Tsuno, Y. Shibata, Y. Terauchi, P. Froguel, K. Tobe, S. Koyasu, K. Taira, T. Kitamura, T. Shimizu, R. Nagai, and T. Kadowaki. (2003). Cloning of adiponectin receptors that mediate antidiabetic metabolic effects. Nature 423: 762-769.